Dner (MGI:MGI:2152889)
GO-CAM causal activity model. Organism: Mus musculus.

Annotated activities:
- Dner has Notch binding; input Notch1 [PMID 15965470]
- Dner acts causally upstream of or within skeletal muscle fiber development [PMID 15965470]
- Dner acts causally upstream of or within glial cell differentiation [PMID 15965470]
- Dner acts causally upstream of or within Notch receptor processing [PMID 15965470]
Other statements:
- Dner (located in dendrite) [PMID 15965470]
- Dner (located in neuronal cell body) [PMID 15965470]